Organism: Mus musculus
Source: CORUM 5.0

Subunits:
1. Rtn4
2. Zfyve27

Complex: Rtn4-Zfyve27 complex